SRI: innate immunity interactions
Curated in InnateDB. Organism: Homo sapiens.

- IL7R interacts with SRI (physical association). anti bait coimmunoprecipitation, CD4-positive helper T cell, PMID 20167604
- SRI interacts with STAT3 (physical association). pull down, epithelial cell, embryonic kidney cell line, PMID 21988832; affinity chromatography technology, PMID 21988832